Equation: pentachlorophenol + NADPH + O2 + H(+) = 2,3,5,6-tetrachloro-1,4-benzoquinone + chloride + NADP(+) + H2O
Left side:
- pentachlorophenol [pentachlorophenolate]: CHEBI:58217; formula C6Cl5O, charge -1; SMILES [O-]c1c(Cl)c(Cl)c(Cl)c(Cl)c1Cl
- NADPH [NADPH(4−)]: CHEBI:57783; formula C21H26N7O17P3, charge -4; SMILES NC(=O)C1=CN([C@@H]2O[C@H](COP(=O)([O-])OP(=O)([O-])OC[C@H]3O[C@@H](n4cnc5c(N)ncnc54)[C@H](OP(=O)([O-])[O-])[C@@H]3O)[C@@H](O)[C@H]2O)C=CC1
- O2 [dioxygen]: CHEBI:15379; formula O2, charge 0; SMILES O=O
- H(+) [hydron]: CHEBI:15378; formula H, charge 1; SMILES [H+]
Right side:
- 2,3,5,6-tetrachloro-1,4-benzoquinone [tetrachloro-1,4-benzoquinone]: CHEBI:36703; formula C6Cl4O2, charge 0; SMILES O=C1C(Cl)=C(Cl)C(=O)C(Cl)=C1Cl
- chloride: CHEBI:17996; formula Cl, charge -1; SMILES [Cl-]
- NADP(+) [NADP(3−)]: CHEBI:58349; formula C21H25N7O17P3, charge -3; SMILES NC(=O)c1ccc[n+]([C@@H]2O[C@H](COP(=O)([O-])OP(=O)([O-])OC[C@H]3O[C@@H](n4cnc5c(N)ncnc54)[C@H](OP(=O)([O-])[O-])[C@@H]3O)[C@@H](O)[C@H]2O)c1
- H2O [water]: CHEBI:15377; formula H2O, charge 0; SMILES O
Reaction SMILES (left to right): [O-]C1=C(Cl)C(Cl)=C(Cl)C(Cl)=C1Cl.NC(=O)C1=CN([C@@H]2O[C@H](COP(=O)([O-])OP(=O)([O-])OC[C@H]3O[C@@H](N4C=NC5=C4N=CN=C5N)[C@H](OP(=O)([O-])[O-])[C@@H]3O)[C@@H](O)[C@H]2O)C=CC1.O=O.[H+]>>O=C1C(Cl)=C(Cl)C(=O)C(Cl)=C1Cl.[Cl-].NC(=O)C1=CC=C[N+]([C@@H]2O[C@H](COP(=O)([O-])OP(=O)([O-])OC[C@H]3O[C@@H](N4C=NC5=C4N=CN=C5N)[C@H](OP(=O)([O-])[O-])[C@@H]3O)[C@@H](O)[C@H]2O)=C1.[H]O[H]
Status: approved, chemically balanced.

Enzymes curated in Swiss-Prot (1 proteins, 1 organisms):
- Sphingobium chlorophenolicum: pcpB (P42535; physiological direction left-to-right; experimental; PMID:22482720, PMID:25238136)

Literature: PMID:25238136, PMID:1569020, PMID:19325743, PMID:1512208, PMID:12486067, PMID:15262224, PMID:22482720, PMID:2254286, PMID:8619798

Enzyme classification: EC 1.14.13.50, pentachlorophenol monooxygenase
Gene Ontology function: GO:0018677 pentachlorophenol monooxygenase activity
Cross-references: MetaCyc PCP4MONO-RXN; KEGG R03982
Rhea entry RHEA:18685.
